Kinetic measurements of one enzymatic reaction
Escherichia coli: choline dehydrogenase (EC 1.1.99.1).
  forward direction; rate law Michaelis-Menten; pH 7.5, 37 °C; Km(Choline) 0.0015 M, concentration(Choline) 0 to 0.01 M

Reaction: O2 + 2 Choline <-> 2 H2O + 2 Betaine aldehyde (SABIO-RK)